Reaction: 2-Hydroxycarbamazepine (MNXM5471) = carbamazepine (MNXM5653)
Not balanced or not checked.

The same reaction in each source database:
- KEGG: Carbamazepine <=> 2-Hydroxycarbamazepine
- ModelSEED: Carbamazepine = 2-Hydroxycarbamazepine

Names: R08317

Source identifiers: KEGG R08317, ModelSEED rxn11845
MetaNetX MNXR111869
